Pathway figure: Functions of 47 differentially expressed genes and corresponding pathways
Paper: New insights into the efficient secretion of foreign protein in Bacillus subtilis via Ribo-seq and RNA-seq integrative analyses. Huabiao Miao, et al. BMC Microbiol. 2024;24(NA). PMC11665238, F7
Text mining of the figure suggests these Homo sapiens genes: COMP, CAPG, CD46, PPIG, CYP17A1, CYP19A1, CYP20A1, CYP21A2, CYP24A1, CYP39A1, TBXAS1, CYP46A1, CYP51A1, CYP1A1, CYP1A2, CYP1B1, CYP11A1, CYP11B1, CYP11B2, CYP2A13, CYP2A6, CYP2A7, CYP2B6, CYP2C18, CYP2C19, CYP2C8, CYP2C9, CYP2D6, CYP2D7, CYP2E1, CYP2F1, CYP2J2, CYP2R1, CYP2S1, CYP2U1, CYP2W1, CYP26A1, CYP26B1, CYP26C1, CYP27A1, CYP27B1, CYP27C1, CYP3A4, CYP3A43, CYP3A5, CYP3A7, CYP4A11, CYP4A22, CYP4B1, CYP4F11, CYP4F12, CYP4F2, CYP4F22, CYP4F3, CYP4F8, CYP4V2, CYP4X1, CYP4Z1, CYP7A1, CYP7B1, CYP8B1, PTGIS, ASPSCR1, BACE2, NUDT11, TRIM54, TNK2, YES1, KLK3, SH2B2

Caption: Functions of 47 differentially expressed genes and corresponding pathways. (A) Two-component systems; (B) flagellar assembly; (C) bacterial chemotaxis; (D) arginine biosynthesis; (E) lysine biosynthesis; (F) propionic acid metabolism; (G) taurine and hypotaurine metabolism; (H) sulfur metabolism; (I) degradation of chlorocyclohexane and chlorobenzene; (J) degradation of other glycans. The expression of differentially expressed genes is represented by a heatmap; each column in the figure represents a sample, and different colours represent different amounts of expression of genes in the sample, with blue representing downregulation and red representing upregulation
